Errfi1 mouse PMID:17987665
Organism: Mus musculus
Type: Gene Ontology causal activity model
Gene products: Errfi1

Activities:
1. activity of Errfi1 [PMID 17987665]
   is causally upstream of or within uterus development [PMID 17987665]

2. activity of Errfi1 [PMID 17987665]
   is causally upstream of or within skin development [PMID 17987665]

3. activity of Errfi1 [PMID 17987665]
   is causally upstream of or within skeletal system development [PMID 17987665]